# ydaO-yuaA regulon

Organism: Bacillus halodurans C-125
Source: RegPrecise 3
Regulator type: RNA regulatory element
Size: 2 genes in 1 operons
Method: comparative genomics reconstruction; positions are relative to the first gene's start codon

Regulated operons:
- ktrA-ktrB. Element: ACCTTTAATCGCTGA... at -223 (score 103.1). Genes: ktrA (BH0597): Potassium uptake protein, integral membrane component, KtrA; ktrB (BH0598): Potassium uptake protein, integral membrane component, KtrB.

Biological process: Cell wall metabolism; Osmotic stress response
Regulator family: RF00379
Regulog: ydaO-yuaA - Bacillales
